SCH-202676
Homo sapiens, Comparative Toxicogenomics Database, MeSH C418425

SCH-202676 results in decreased activity of protein:
- PHOSPHO1 (PMID 17227223)
